Candidate Homo sapiens genes, from OCR of the figure and alias matching: PSEN1, MESP2, LFNG, IFNG, HES1, HES7

Caption: Interaction map of the Notch signaling pathway. Arrows and blunt headed lines indicate activation and inhibition, respectively. Dotted arrows suggest the expression of a protein from a gene and dashed lines indicate the formation of a complex. Proteins and genes are shown by rectangles and ovals, respectively. The dark shaded regions signify cells and the big white oval is the nucleus.
Paper: Unraveling the nature of the segmentation clock: Intrinsic disorder of clock proteins and their interaction map. Sourav Roy, et al. Comput Biol Chem. ;30(4):241-248. PMC1992444, F3
Pathway figure: Interaction map of the Notch signaling pathway
